Organism: Homo sapiens
Source: CORUM
Cell line: retina cells
Purification: two hybrid
Reference: PMID 25398945

Subunits (2):
- SPATA7 (spermatogenesis associated 7): Spermatogenesis-associated protein 7
- RPGRIP1 (RPGR interacting protein 1): X-linked retinitis pigmentosa GTPase regulator-interacting protein 1

Complex: RPGRIP1-SPATA7 complex
Functions: visual perception; photoreceptor connecting cilium; regulation of protein transport; non-motile cilium; protein localization to photoreceptor outer segment; protein localization to photoreceptor connecting cilium
Disease: Mutations in SPATA7 and RPGRIP1 cause Leber congenital amaurosis.
